Organisms with evidence: Oryza sativa, Physcomitrium patens, Zea mays, Arabidopsis thaliana, Corynebacterium glutamicum ATCC 13032, Bacillus subtilis, Escherichia coli str. K-12 substr. MG1655, Methanocaldococcus jannaschii, Halomonas elongata DSM 2581, Vibrio cholerae, Streptomyces griseus
Source: MetaCyc
The source copy stores no step order; order and directions below are inferred from shared metabolites.

Reactions in order:
1. geranylgeranyl diphosphate => (-)-ent-copalyl diphosphate (EC 5.5.1.13)
   enzyme: ent-copalyl diphosphate synthase [Oryza sativa], encoded by CPS1 (Os02g0278700), Cyc2 (Os02g0571100)
   enzyme: ent-kaurene synthase [Physcomitrella patens], encoded by CPS/KS (Pp1s130_5V6.1)
   enzyme: ent-copalyl diphosphate synthase [Zea mays], encoded by AN2 (ZEAMMB73_Zm00001d029648)
   enzyme: ent-copalyl diphosphate synthase [Arabidopsis thaliana], encoded by CPS (At4g02780); located in chloroplast
2. (-)-ent-copalyl diphosphate + H2O => (16R)-ent-kauran-16-ol + diphosphate
   enzyme: (16R)-ent-kauran-16-ol synthase, gene not recorded
3. (16R)-ent-kauran-16-ol => (16R)-ent-kauran-16,19-diol
   no enzyme is linked to this step in the database
4. (16R)-ent-kauran-16,19-diol => (16R)-hydroxy-ent-kauran-19-oate
   no enzyme is linked to this step in the database
5. (16R)-hydroxy-ent-kauran-19-oate + oxygen + 2 reduced ferredoxin [iron-sulfur] cluster + 2 H+ => (11S,16S)-ent-kauran-11,16-epoxy-19-oate + 2 H2O + 2 oxidized ferredoxin [iron-sulfur] cluster (EC 1.14.19.-)
   enzyme: (16R)-hydroxy-ent-kauran-19-oate 11-hydroxylase, gene not recorded
6. (11S,16S)-ent-kauran-11,16-epoxy-19-oate + 2-oxoglutarate + oxygen => (7S,11S,16S)-7-hydroxy-ent-kauran-11,16-epoxy-19-oate + succinate + CO2 (EC 1.14.11.-)
   enzyme: (11S,16S)-ent-kauran-11,16-epoxy-19-oate 7beta-hydroxylase, gene not recorded
7. (7S,11S,16S)-7-hydroxy-ent-kauran-11,16-epoxy-19-oate + NAD+ => (11S,16S)-7-oxo-ent-kauran-11,16-epoxy-19-oate + NADH + H+
   enzyme: ent-kauranol 7beta-dehydrogenase, gene not recorded
8. (11S,16S)-7-oxo-ent-kauran-11,16-epoxy-19-oate + NADPH + H+ => (7R,11S,16S)-7-hydroxy-ent-kauran-11,16-epoxy-19-oate + NADP+
   enzyme: ent-kauranol 7alpha-dehydrogenase, gene not recorded
9. (7R,11S,16S)-7-hydroxy-ent-kauran-11,16-epoxy-19-oate + ATP + H+ => (7R,11S,16S)-7-hydroxy-ent-kauran-11,16-epoxy-19-oyl-AMP + diphosphate
   enzyme: 7alpha-hydroxy-ent-kauranol-carboxylate adenylase, gene not recorded
10. (7R,11S,16S)-7-hydroxy-ent-kauran-11,16-epoxy-19-oyl-AMP + coenzyme A => (7R,11S,16S)-7-hydroxy-ent-kauran-11,16-epoxy-19-oyl-CoA + AMP + H+
   enzyme: (7R,11S,16S)-7-hydroxy-ent-kauran-11,16-epoxy-19-oyl-CoA synthase, gene not recorded
11. (7R,11S,16S)-7-hydroxy-ent-kauran-11,16-epoxy-19-oyl-CoA + an oxidized unknown electron carrier => (4S)-homoplatensicyl-CoA + a reduced unknown electron carrier
   no enzyme is linked to this step in the database
12. (4S)-homoplatensicyl-CoA + an oxidized electron-transfer flavoprotein + H+ => homoplatensic-4-enyl-CoA + a reduced electron-transfer flavoprotein (EC 1.3.8.-)
   enzyme: (4S)-homoplatensicyl-CoA dehydrogenase, gene not recorded
13. homoplatensic-4-enyl-CoA + H2O <=> (3S)-3-hydroxy-homoplatensic-CoA (EC 4.2.1.17)
   enzyme: 2-enoyl acyl-CoA hydratase, gene not recorded
14. (3S)-3-hydroxy-homoplatensic-CoA + NAD+ => 3-oxo-homoplatensic-CoA + NADH + H+ (EC 1.1.1.35)
   no enzyme is linked to this step in the database
15. 3-oxo-homoplatensic-CoA + coenzyme A => platensicyl-CoA + propanoyl-CoA (EC 2.3.1.16)
   no enzyme is linked to this step in the database
16. L-aspartate + ATP => L-aspartyl-4-phosphate + ADP (EC 2.7.2.4)
   enzyme: aspartokinase [Corynebacterium glutamicum], encoded by lysCβ (Cgl0251)
   enzyme: aspartate kinase I [Bacillus subtilis], encoded by dapG (BSU16760); inhibited by meso-diaminopimelate; located in cytosol
   enzyme: aspartate kinase [Escherichia coli], encoded by thrA (b0002); activated by L-homoserine; inhibited by L-threonine (competitive), L-lysine
   enzyme: aspartate kinase [Methanocaldococcus jannaschii], encoded by MJ0571; cofactors: Mg2+; inhibited by L-threonine (competitive)
   enzyme: aspartate kinase [Escherichia coli], encoded by lysC (b4024); inhibited by L-lysine (allosteric), S-(2-aminoethyl)-L-cysteine, L-leucine; located in cytosol
   enzyme: aspartate kinase [Escherichia coli], encoded by metL (b3940); located in cytosol
   enzyme: aspartate kinase [Arabidopsis thaliana], encoded by AK3 (At3g02020)
   enzyme: aspartate kinase II [Bacillus subtilis], encoded by lysCβ (BSU28470); activated by ammonium, K+; inhibited by L-lysine (noncompetitive)
   enzyme: aspartokinase [Halomonas elongata DSM 2581], encoded by lysC (E1V8H0)
   enzyme: aspartate kinase III [Bacillus subtilis], encoded by yclM (BSU03790); activated by L-threonine (allosteric); inhibited by L-lysine (noncompetitive)
17. L-aspartyl-4-phosphate + NADPH + H+ <=> L-aspartate 4-semialdehyde + phosphate + NADP+ (EC 1.2.1.11)
   enzyme: aspartate-semialdehyde dehydrogenase [Methanocaldococcus jannaschii], encoded by asd (MJ0205)
   enzyme: aspartate semialdehyde dehydrogenase [Arabidopsis thaliana], encoded by AT1G14810 (Q8VYI4)
   enzyme: aspartate-β-semialdehyde dehydrogenase [Vibrio cholerae], encoded by asd (VC_2036)
   enzyme: aspartate-semialdehyde dehydrogenase [Halomonas elongata DSM 2581], encoded by asd (E1VB58); inhibited by formaldehyde
   enzyme: aspartate-semialdehyde dehydrogenase [Escherichia coli], encoded by asd (b3433); inhibited by glutathione, boric acid, 5,5'-dithio-bis-2-nitrobenzoate, ammonium, Na+, L-2-amino-4-oxo-5-chloropentanoate (competitive), K+, iodoacetate (noncompetitive), p-hydroxymercuribenzoate (noncompetitive), tris, N-ethylmaleimide (noncompetitive), L-cystine; located in cytosol
   enzyme: aspartate semialdehyde dehydrogenase [Bacillus subtilis], encoded by asd (BSU16750)
18. L-aspartate 4-semialdehyde + glycerone phosphate <=> 2-amino-4,5-dihydroxy-6-oxo-7-(phosphooxy)heptanoate (EC 4.1.2.56)
   enzyme: 2-amino-4,5-dihydroxy-6-one-heptanoic acid-7-phosphate synthase [Streptomyces griseus], encoded by griI (A0JC77)
19. 2-amino-4,5-dihydroxy-6-oxo-7-(phosphooxy)heptanoate => H+ + 3-amino-4-hydroxybenzoate + phosphate + 2 H2O (EC 4.1.99.20)
   enzyme: 3-amino-4-hydroxybenzoic acid synthase [Streptomyces griseus], encoded by griH (A0JC76); cofactors: Mn2+
20. 3-amino-4-hydroxybenzoate + oxygen + NADPH + H+ => 3-amino-2,4-dihydroxybenzoate + H2O + NADP+ (EC 1.14.13.249)
   enzyme: 3-amino-4-hydroxybenzoate 2-monooxygenase, gene not recorded
21. 3-amino-2,4-dihydroxybenzoate + coenzyme A + ATP => 3-amino-2,4-dihydroxybenzoyl-CoA + diphosphate + AMP (EC 6.2.1.-)
   enzyme: 3-amino-2,4-dihydroxybenzoate-CoA ligase, gene not recorded
22. a sulfur-carrier protein with a C-terminal Gly-Gly + ATP + H+ => a carboxy-adenylated [sulfur-carrier protein with a C-terminal Gly-Gly] + diphosphate (EC 2.7.7.-)
   enzyme: [sulfur-carrier protein] adenylase, gene not recorded
   follows step 24
23. a sulfurated [sulfur carrier] + a carboxy-adenylated [sulfur-carrier protein with a C-terminal Gly-Gly] + a reduced unknown electron carrier => an unsulfurated [sulfur carrier] + a thiocarboxylated [sulfur-carrier protein with a C-terminal Gly-Gly] + AMP + an oxidized unknown electron carrier + H+ (EC 2.8.1.-)
   enzyme: [sulfur-carrier protein]--sulfur ligase, gene not recorded
24. a thiocarboxylated [sulfur-carrier protein with a C-terminal Gly-Gly] + 3-amino-2,4-dihydroxybenzoyl-CoA + H2O => 3-amino-2,4-dihydroxybenzoylsulfanide + coenzyme A + a sulfur-carrier protein with a C-terminal Gly-Gly + 2 H+ (EC 2.8.1.-)
   enzyme: 3-amino-2,4-dihydroxybenzoylsulfanide synthase, gene not recorded
   follows step 21
25. 3-amino-2,4-dihydroxybenzoylsulfanide + platensicyl-CoA + H+ => thioplatensimycin + coenzyme A
   enzyme: thioplatensimycin synthase, gene not recorded
   follows step 15
26. thioplatensimycin + H2O => platensimycin + hydrogen sulfide + H+ (spontaneous)

Genes (17): CPS1, CPS/KS, AN2, Cyc2, CPS, lysCβ, dapG, thrA, MJ0571, lysC, metL, AK3, yclM, asd, AT1G14810, griI, griH

The pathway described above is: platensimycin biosynthesis

Identifier: PWY-8179
Pathway class: Antibiotic Biosynthesis
Expected taxonomic range: Bacteria
